A KEGG ortholog group

Pathways
- Two-component system (map02020)
- Quorum sensing (map02024)

Functional classification
- KEGG Orthology (KO) > Brite Hierarchies > Protein families: signaling and cellular processes > Two-component system
- Two-component system > LytTR family > AgrC-AgrA (exoprotein synthesis)

The ortholog described above: two-component system, LytTR family, response regulator AgrA
KEGG ortholog K07707
Symbol: agrA, blpR, fsrA

Cross-references
- COG: COG0784 COG3279
- GO: 0000156

References
- Van Wamel WJ et al. Cloning and characterization of an accessory gene regulator (agr)-like locus from Staphylococcus epidermidis. FEMS Microbiol Lett 163:1-9 (1998) PMID:9631538
